Undecaprenyl diphosphate galactose-rhamnose-mannose (cpd29729) in ModelSEED biochemistry

BiGG udcpgrm

Formed in:
- GDP-mannose + Undecaprenyl diphosphate galactose-rhamnose <=> GDP + H+ + Undecaprenyl diphosphate galactose-rhamnose-mannose (rxn30537)
Consumed in:
- CDP-abequose + Undecaprenyl diphosphate galactose-rhamnose-mannose <=> H+ + CDP + Undecaprenyl diphosphate galactose-rhamnose-mannose-abequose (rxn30535)